A compound

[Properties]
* Formula: C32H48O9
* Exact mass: 576.3298
* Mol weight: 576.72

[Classification]
* Phytochemical compounds > Terpenoids > Steroids > Cardanolide
* Natural toxins > Phytotoxins > Alkaloids > Others
* Glycosides > O-glycosides > Cardiac glycosides

Name of this compound: Cerberin
KEGG compound C19984
Also called: 2'-Acetylneriifolin

[Cross-references]
* CAS: 25633-33-4
* PubChem: 135626450
* ChEBI: 75049
* KNApSAcK: C00031660
